calcium propionate
Ovis aries, Comparative Toxicogenomics Database, MeSH C514136

Calcium propionate results in decreased expression of mRNA:
- NPY (PMID 34208526)

Effects on cell and tissue processes:
- [calcium propionate affects regulation of fatty acid metabolic process] which results in increased abundance of Fatty Acids, Volatile, in Rumen (PMID 34208526)
- calcium propionate affects regulation of insulin secretion, in Blood (PMID 34208526)
